Xenovulene A biosynthesis cluster protein asL2 (gene ASL2, UniProt A0A2U8U2L2, HMDBP12633)

Organism: Sarocladium sp. 'schorii'
Specific function: Part of the gene cluster that mediates the biosynthesis of xenovulene A, an unusual meroterpenoid that has potent inhibitory effects on the human gamma-aminobutyrate A (GABAA) benzodiazepine receptor (PubMed:29773797). The first step of xenovulene A biosynthesis is the biosynthesis of 3-methylorcinaldehyde performed by the non-reducing polyketide synthase aspks1 (PubMed:17912413, PubMed:29773797, PubMed:20552126). The salicylate hydroxylase asL1 then catalyzes the oxidative dearomatization of 3-methylorcinaldehyde to yield a dearomatized hydroxycyclohexadione (PubMed:29773797). The 2-oxoglutarate-dependent dioxygenase asL3 further catalyzes the oxidative ring expansion to provide the first tropolone metabolite (PubMed:29773797). The cytochrome P450 monooxygenase asR2 allows the synthesis of tropolone hemiacetal (PubMed:29773797). In parallel, a previously unrecognised class of terpene cyclase, asR6, produces alpha-humulene from farnesylpyrophosphate (FPP) (PubMed:29773797). The putative Diels-Alderase asR5 probably catalyzes the formation of the tropolone-humulene skeleton by linking humulene and the polyketide moiety (PubMed:29773797). Oxidative-ring contractions catalyzed by asL4 and asL6 then processively remove carbon atoms from the polyketide to yield xenovulene A (PubMed:29773797).
Domains: YCII (PF03795)

Associated metabolites:
Benzodiazepine; Hemiacetal; Tropolone

References:
PMID 17912413, PMID 29773797, PMID 9262310, PMID 20552126